Curated chemical-gene interactions, Comparative Toxicogenomics Database
Organism: Homo sapiens

The compound results in decreased activity of protein:
- KCNH2 (PMID 28551711)

Compound: Triflupromazine (MeSH D014273)
